Abciximab (adrenocorticotropin)

Organism: not recorded

Function
Corticotropin (ACTH or adrenocorticotropic hormone) is a polypeptide hormone produced and secreted by the pituitary gland. It is an important player in the hypothalamic-pituitary-adrenal axis.

Regulation
Abciximab inhibits (-) Glycoprotein IIb/IIIa